# 1'-Hydroxy-gamma-carotene glucoside ester
KEGG compound C15864

## Properties
Formula: C47H67O7R

## Reactions
1'-Hydroxy-gamma-carotene glucoside <=> 1'-Hydroxy-gamma-carotene glucoside ester (R07547)

## Pathways
Carotenoid biosynthesis (map00906)
Biosynthesis of secondary metabolites (map01110)

## Classification
Lipids > PR  Prenol lipids > PR01 Isoprenoids > PR0107 C40 isoprenoids (tetraterpenes)

## Cross-references
PubChem: 47205184
ChEBI: 80138
